A compound

[Properties]
Formula: C20H37N3O13
Exact mass: 527.2326
Mol weight: 527.52

[Reactions]
ATP + this compound <=> ADP + 7''-O-Phosphohygromycin (R03770, EC 2.7.1.119)
ATP + this compound <=> ADP + 4-O-Phosphohygromycin B (R09729, EC 2.7.1.163)

Name of this compound: Hygromycin B
KEGG compound C01925
Also called: Antibiotic A-396-II

[Cross-references]
CAS: 31282-04-9
PubChem: 5031
ChEBI: 16976
PDB-CCD: HY0[PDBj]
NIKKAJI: J34.417F
